Organism: Bacillales
Source: RegPrecise 3
Regulator type: Transcription factor
Regulation mode: repressor
Genomes: Oceanobacillus iheyensis HTE831 (6 genes); Bacillus subtilis subsp. subtilis str. 168 (6 genes); Bacillus cereus ATCC 14579 (9 genes); Geobacillus kaustophilus HTA426 (18 genes); Bacillus licheniformis DSM 13 (11 genes); Bacillus pumilus SAFR-032 (7 genes); Bacillus amyloliquefaciens FZB42 (7 genes); Anoxybacillus flavithermus WK1 (19 genes)
Most common sites: ATACCTGTACGGGTAT, AATCCCCTATGGGTAT, ATACCTATAGGGGTAT, ATACCTATGCGGGTAT, ATACGTATGGGGGTAT, ATACCtaTggGGGTAT

Regulated gene orthologs, most conserved first:
- yrkD (Transcriptional regulator, RcnR family): 8 of 8 genomes (OB2653, BSU26550, BC0792, GK2071, BLi02795, BPUM_0189, RBAM_005420, Aflv_1433)
- yrkF (Rhodanese-like domain protein): 8 of 8 genomes (OB2651, BSU26530, BC0793, GK2066, BLi02793, BPUM_0192, RBAM_005450, Aflv_2347)
- yrkH (Zn-dependent hydroxyacylglutathione hydrolase / Rhodanese-like domain protein): 8 of 8 genomes (OB2650, BSU26510, BC0794, GK2074, BLi02792, BPUM_0193, RBAM_005460, Aflv_2342)
- yrkI (Rhodanese-like domain protein): 8 of 8 genomes (OB2649, BSU26500, BC0795, GK2070, BLi02791, BPUM_0194, RBAM_005470, Aflv_2345)
- yrkJ (Predicted permease): 8 of 8 genomes (OB2648, BSU26490, BC0799, GK2064, BLi02790, BPUM_0195, RBAM_005480, Aflv_0287)
- yrkE (Putative sulfur reduction protein): 7 of 8 genomes (OB2652, BSU26540, BC0798, GK2069, BLi02794, BPUM_0190, RBAM_005430)
- hmt2 (Sulfide-quinone reductase): 3 of 8 genomes (GK2090, BLi02786, Aflv_0282)
- yvqC (Two component transcriptional regulator, LuxR family): 3 of 8 genomes (GK2086, BLi02787, Aflv_0286)
- grx (Predicted glutaredoxin): 2 of 8 genomes (GK2075, Aflv_2343)
- GK2072 (Rhodanese-like domain protein): 1 of 8 genomes (GK2072)
- ydfQ (Thioredoxin): 1 of 8 genomes (BLi02789)
- Aflv_1298 (Rhodanese-like domain protein): 1 of 8 genomes (Aflv_1298)
- Aflv_1540 (Rhodanese-like domain protein): 1 of 8 genomes (Aflv_1540)

Regulog: YrkD - Bacillales
Biological process: Multidrug resistance
Regulator family: CsoR
